MNXR205810: reaction in the MetaNetX namespace

Reaction: D-glucuronate + H(+) + ibuprofen = Ibuprofen acyl glucuronide + H2O
Mass and charge balanced.
Compounds:
- D-glucuronate (MNXM1105765; chebi:58720), C6H9O7, charge -1, SMILES O=C([O-])[C@H]1OC(O)[C@H](O)[C@@H](O)[C@@H]1O
- H(+) (MNXM1; mnx:PROTON), H, charge 1, SMILES [H+]
- ibuprofen (MNXM724821; chebi:5855), C13H18O2, charge 0, SMILES CC(C)CC1=CC=C(C(C)C(=O)O)C=C1
- Ibuprofen acyl glucuronide (MNXM744753; biggM:ibupgluc), C19H26O8, charge 0, SMILES CC(C)CC1=CC=C(C(C)C(=O)OC2OC(C(=O)O)C(O)C(O)C2O)C=C1
- H2O (WATER; mnx:WATER), H2O, charge 0, SMILES [H]O[H]

The same reaction in each source database:
- VMH IBUPGLUC_GLCAASE: Water + ibuprofen acyl glucuronide => h + D-glucuronate + ibuprofen-S
- VMH IBUPGLUC_GLCAASEe: Water + ibuprofen acyl glucuronide => D-glucuronate + h + ibuprofen-S
- VMH IBUPGLUC_GLCAASEepp: Water + ibuprofen acyl glucuronide => D-glucuronate + h + ibuprofen-S
